Curated chemical-gene interactions, Comparative Toxicogenomics Database
Organism: Sus scrofa

The compound results in increased expression of protein:
- CYP2B6B (PMID 15614250)

Compound: Phenobarbital (MeSH D010634)
